EC 2.3.1.20: diacylglycerol O-acyltransferase (BRENDA) (part 2 of 10)
Reaction: acyl-CoA + 1,2-diacyl-sn-glycerol = CoA + triacylglycerol

Furukawa-Stoffer, T.L.; Byers, S.D.; Hodges, D.M.; Laroche, A.; Weselake, R.J. Identification of N-ethylmaleimide-sensitive and -insensitive phosphatidate phosphatase activity in microspore derived cultures of oilseed rape (1998), Plant Sci., 131, 139-147.
Organisms: Brassica napus
Protein: cv. Topas
Natural substrates and products: acyl-CoA + 1,2-diacylglycerol -> CoA + triacylglycerol (enzyme catalyzing the final reaction in the sn-glycerol-3-phosphate pathway leading to TAG)
Substrates and products: oleoyl-CoA + 1,2-diacylglycerol -> CoA + 1,2-diacyl-3-oleoylglycerol
Thermal stability: 30 °C (rapid loss of activity)
Storage: 4°C, 20% loss of activity after 120 h

Hobbs, D.H.; Hills, M.J. Expression and characterization of diacylglycerol acyltransferase from Arabidopsis thaliana in insect cell cultures (2000), Biochem. Soc. Trans., 28, 687-689.
Organisms: Arabidopsis thaliana
Substrates and products: acyl-CoA + 1,2-diacylglycerol -> CoA + triacylglycerol; oleoyl-CoA + 1,2-diacylglycerol -> CoA + 1,2-diacyl-3-oleoylglycerol; palmitoyl-CoA + 1,2-diacylglycerol -> CoA + 1,2-diacyl-3-palmitoylglycerol
Metals and ions: Mg2+ (stimulation at 3 and 10 mM)
Inhibitors (-): niacin (30% inhibition); ZnSO4 (3 mM)
pH optimum: 6.75-7.25

Kamisaka, Y.; Mishra, S.; Nakahara, T. Purification and characterization of diacylglycerol acyltransferase from the lipid body fraction of an oleaginous fungus (1997), J. Biochem., 121, 1107-1114.
Organisms: Umbelopsis ramanniana
Protein: var angulispora, fungus
Substrates and products: acyl-CoA + 1,2-diacylglycerol -> CoA + triacylglycerol; acyl-CoA + 1,3-dioleoylglycerol -> CoA + 2-acyl-1,3-dioleoylglycerol; acyl-CoA + lysophosphatidylcholine -> CoA + acyllysophosphatidylcholine; acyl-CoA + rac-1,2-dioleoylglycerol -> CoA + 3-acyl-rac-1,2-dioleoylglycerol; acyl-CoA + sn-1,2-diolein -> CoA + acyl-sn-1,2-diolein; acyl-CoA + sn-2-monoolein -> CoA + ?; lauroyl-CoA + 1,2-diacylglycerol -> CoA + 1,2-diacyl-3-lauroylglycerol; oleoyl-CoA + 1,2-diacylglycerol -> CoA + 1,2-diacyl-3-oleoylglycerol
Activators (+): phosphatidic acid
Inhibitors (-): CaCl2 (2 mM, inhibits purified enzyme but not activity in lipid body fraction); KCl (500 mM, inhibits purified enzyme); MgCl2 (5 mM, inhibits purified enzyme but not activity in lipid body fraction); sodiumdodecyl sulfate (irreversible denaturation); sphingosine; Trifluoperazine (0.5 mM, in the presence of suboptimal phosphatidic acid concentration)
Specific activity: 3.3 µmol/min/mg
Localisation: lipid storage body
Molecular weight: 53000 Da (SDS-PAGE)
pH optimum: 7
Thermal stability: 40 °C (complete loss of activity after 30 min)
Purification: 4802fold

Lardizabal, K.D.; Mai, J.T.; Wagner, N.W.; Wyrick, A.; Voelker, T.; Hawkins, D.J. DGAT2 is a new diacylglycerol acyltransferase gene family: purification, cloning, and expression in insect cells of two polypeptides from Mortierella ramanniana with diacylglycerol acyltransferase activity (2001), J. Biol. Chem., 276, 38862-38869.
Organisms: Umbelopsis ramanniana
Specific activity: 2.63 µmol/min/mg
Molecular weight: 36000-36500 Da (SDS-PAGE); 39600 Da (DGAT2A, calculated from amino acid sequence); 40600 Da (DGAT1A, calculated from amino acid sequence)
pH optimum: 6.8
Temperature optimum: 37 °C (DGAT2A)
Cloning: MrDGAT2A and MrDGAT2B
Purification: MrDGAT2A and MrDGAT2B

Little, D.; Weselake, R.; Pomeroy, K.; Furukawa-Stoffer, T.; Bagu, J. Solubilization and characterization of diacylglycerol acyltransferase from microspore-derived cultures of oilseed rape (1994), Biochem. J., 304, 951-958.
Organisms: Brassica napus
Protein: cv. Reston and Jet Neuf
Substrates and products: acyl-CoA + 1,2-diacylglycerol -> CoA + triacylglycerol; oleoyl-CoA + 1,2-diacylglycerol -> CoA + 1,2-diacyl-3-oleoylglycerol; palmitoyl-CoA + 1,2-diacylglycerol -> CoA + 1,2-diacyl-3-palmitoylglycerol; stearoyl-CoA + 1,2-diacylglycerol -> CoA + 1,2-diacyl-3-stearoylglycerol (weak donor)
Metals and ions: NaCl (1.4fold stimulation at 0.5 M)
Activators (+): bovine serum albumin (4-5fold by 3 to 4 mg/ml)
Inhibitors (-): I- (substantial inhibition)
Localisation: membrane
Source tissue: seed (maturating)
Molecular weight: 2000000 Da (gel filtration)
pH optimum: 7

Lozeman, F.J.; Middleton, C.K.; Deng, J.; Kazala, E.C.; Verhaege, C.; Mir, P.S.; Laroche, A.; Bailey, D.R.C.; Weselake, R.J. Characterization of microsomal diacylglycerol acyltransferase activity from bovine adipose and muscle tissue (2001), Comp. Biochem. Physiol. B, 130B, 105-115.
Organisms: Bos taurus
Substrates and products: acyl-CoA + 1,2-diacylglycerol -> CoA + triacylglycerol (broad range of donors from C-12 to C-22, broad range of acceptors from C12 to C-22)
Inhibitors (-): N-ethylmaleimide (95% loss of activity after preincubation with 40 mM)
Localisation: microsome
Source tissue: adipocyte; muscle
pH optimum: 6.6
Stability: freezing causes loss of 40% of the activity

Meegalla, R.L.; Billheimer, J.T.; Cheng, D. Concerted elevation of acyl-coenzyme A:diacylglycerol acyltransferase (DGAT) activity through independent stimulation of mRNA expression of DGAT1 and DGAT2 by carbohydrate and insulin (2002), Biochem. Biophys. Res. Commun., 298, 317-323.
Organisms: Mus musculus
Natural substrates and products: acyl-CoA + 1,2-diacylglycerol -> CoA + triacylglycerol (DGAT1 is more involved in fat absorption in the intestine and DGAT2 plays important role in assembly of de novo synthesized fatty acids into VLDL particles in liver)
Activators (+): glucose (treatment of adipocytes with glucose increases DGAT1 mRNA); Insulin (treatment of adipocytes with insulin increases DGAT2 mRNA)
Specific activity: 0.0003 µmol/min/mg (membrane fraction after insulin-starvation); 0.00036 µmol/min/mg (membrane fraction after carbohydrate-starvation); 0.00265 µmol/min/mg (membrane fraction)
Localisation: membrane
Source tissue: 3T3-L1 cell (3T3-L1 fibroblasts differentiated into adipocytes); adipocyte; liver

Murray, A.M.B.; Denis, R.; Speake, B.K. Acyltransferase activities in the yolk sac membrane of the chick embryo (1999), Lipids, 34, 929-935.
Organisms: Gallus gallus
Substrates and products: acyl-CoA + 1,2-diacylglycerol -> CoA + triacylglycerol; palmitoyl-CoA + 1,2-diacylglycerol -> CoA + 1,2-diacyl-3-palmitoylglycerol
Specific activity: 0.00361 µmol/min/mg; 0.0098 µmol/min/mg (microsomal fraction of embryo liver after 12 days of development); 0.0225 µmol/min/mg (microsomal fraction of embryo liver after 19 days of development); 0.0264 µmol/min/mg (microsomal fraction of embryo liver after 22 days of development)
Localisation: membrane (yolk sac membrane)
Source tissue: embryo; liver

Nykiforuk, C.L.; Furukawa-Stoffer, T.L.; Huff, P.W.; Sarna, M.; Laroche, A.; Moloney, M.M.; Weselake, R.J. Characterization of cDNAs encoding diacylglycerol acyltransferase from cultures of Brassica napus and sucrose-mediated induction of enzyme biosynthesis (2002), Biochim. Biophys. Acta, 1580, 95-109.
Organisms: Brassica napus
Protein: oilseed rape, cv. Jet Neuf
Substrates and products: acyl-CoA + 1,2-diacylglycerol -> CoA + triacylglycerol; oleoyl-CoA + 1,2-dioleoyl-sn-glycerol -> CoA + trioleoylglycerol
Activators (+): sucrose (treatment of cells with elevated sucrose levels increases DGAT activity)
Molecular weight: 39500 Da (DGAT2, calculated from amino acid sequence); 56900 Da (DGAT1, calculated from amino acid sequence)

Routaboul, J.M.; Benning, C.; Bechtold, N.; Caboche, M.; Lepiniec, L. The TAG1 locus of Arabidopsis encodes for a diacylglycerol acyltransferase (1999), Plant Physiol. Biochem., 37, 831-840.
Organisms: Arabidopsis thaliana
Source tissue: seed
Cloning: mutants AS11 and ABX45, ABX45 germination is delayed

Triki, S.; Ben Hamida, J.; Mazliak, P. Diacylglycerol acyltransferase in maturing sunflower seeds (2000), Biochem. Soc. Trans., 28, 689-692.
Organisms: Helianthus annuus
Protein: sunflower, var. Albena
Substrates and products: acyl-CoA + 1,2-diacylglycerol -> CoA + triacylglycerol (acceptors: 1,2-diacylglycerol containing oleic acid and 1,2-diacylglycerol containing capric acid); oleoyl-CoA + 1,2-diacylglycerol -> CoA + 1,2-diacyl-3-oleoylglycerol
Activators (+): bovine serum albumin (activation at 0.1%, inhibition at 2.5%)
Inhibitors (-): bovine serum albumin (activation at 0.1%, inhibition at 2.5%); CHAPS (16.2 mM); Triton X-100 (50% inhibition at 0.1-0.2%)
KM: 0.06 mM for oleoyl-CoA
Localisation: microsome
Source tissue: seed

Valencia-Turcotte, L.; Rodriguez-Sotres, R. The treatment of purified maize oil bodies with organic solvents and exogenous diacylglycerol allows the detection and solubilization of diacylglycerol acyltransferase (2001), Biochim. Biophys. Acta, 1534, 14-26.
Organisms: Zea mays
Substrates and products: oleoyl-CoA + 1,2-diacylglycerol -> CoA + 1,2-diacyl-3-oleoylglycerol
Specific activity: 0.119 µmol/min/mg
Localisation: lipid storage body; microsome
Source tissue: embryo
Molecular weight: 100000 Da (gel filtration)
Organic solvents: Acetone (stable); benzene (stable); diethyl ether (stable); hexane (stable); stable in diisobutyl ketone and carbon tetrachloride

Weselake, R.J.; Nykiforuk, C.L.; Laroche, A.; Patterson, N.A.; Wiehler, W.B.; Szarka, S.J.; Moloney, M.M.; Tari, L.W.; Derekh, U. Expression and properties of diacylglycerol acyltransferase from cell-suspension cultures of oilseed rape (2000), Biochem. Soc. Trans., 28, 684-686.
Organisms: Brassica napus
Protein: oilseed rape, cv. Jet Neuf
Activators (+): sucrose (treatment of cells with elevated sucrose levels increases DGAT activity)
Molecular weight: 13280 Da (N-terminal fragment, calculated DNA sequence)
Cloning: wild-type and N-terminal fragment

Weselake, R.J.; Pomeroy, M.K.; Furukawa, T.L.; Golden, J.L.; Little, D.B.; Laroche, A. Developmental profile of diacylglycerol acyltransferase in maturing seeds of oilseed rape and safflower and microspore-derived cultures of oilseed rape (1993), Plant Physiol., 102, 565-571.
Organisms: Brassica napus, Carthamus tinctorius
Protein: cv. Topas; oilseed rape, cv. Jet Neuf [Brassica napus]
Substrates and products: acyl-CoA + 1,2-diacylglycerol -> CoA + triacylglycerol [Brassica napus, Carthamus tinctorius]; erucoyl-CoA + 1,2-diacylglycerol -> CoA + 1,2-diacyl-3-erucoylglycerol (Jet Neuf enzyme displays an enhanced specificity for erucoyl-CoA over oleoyl-CoA) [Brassica napus]; oleoyl-CoA + 1,2-diacylglycerol -> CoA + 1,2-diacyl-3-oleoylglycerol [Brassica napus, Carthamus tinctorius]
Specific activity: specific activity in homogenates in the picomolar range [Brassica napus]
Source tissue: seed (maturating) [Brassica napus, Carthamus tinctorius]

Yashiro, K.; Kameyama, Y.; Mizuno-Kamiya, M.; Shin, S.O.; Fujita, A. Microsomal diacylglycerol acyltransferase in rat parotid and submandibular glands: acylation of 1,2-dioleoyl-sn-glycerol dispersed with phospholipids (1996), Int. J. Biochem. Cell Biol., 28, 895-903.
Organisms: Rattus norvegicus
Protein: male Wistar
Substrates and products: acyl-CoA + 1,2-diacylglycerol -> CoA + triacylglycerol; palmitoyl-CoA + 1,2-dioleoyl-sn-glycerol -> CoA + 1,2-dioleoyl-3-palmitoylglycerol
Activators (+): phosphatidylcholine (from egg yolk)
Specific activity: 0.0038 µmol/min/mg (submandibular gland); 0.00391 µmol/min/mg (parotid gland)
Source tissue: brain; intestinal mucosa; parotid gland; salivary gland; spleen
Storage: -85°C, negligible loss of activity in microsomes after 3 months

Huff, P.W.; Lozeman, F.J.; Kazala, E.C.; Prozniak, C.; Wegner, J.; Deng, J.; Laroche, A.; Mir, P.S.; Aalhus, J.; Weselake, R.J. Stability of diacylglycerol acyltransferase in dehydrated bovine muscle tissue (2003), Anal. Biochem., 318, 254-259.
Organisms: Bos taurus
Specific activity: total enzyme activity derived from dehydrated muscle tissue is similar to, or better than, the total activity of enzyme from fresh tissue
Source tissue: muscle (dehydration is an effective method of storage of samples destined for estimation of the microsomal enzyme activity)
Application: analysis (dehydration is an effective method of storage of samples destined for estimation of the microsomal enzyme activity)

Uthoff, S.; Stoveken, T.; Weber, N.; Vosmann, K.; Klein, E.; Kalscheuer, R.; Steinbuchel, A. Thio wax ester biosynthesis utilizing the unspecific bifunctional wax ester synthase/acyl coenzyme A:diacylglycerol acyltransferase of Acinetobacter sp. strain ADP1 (2005), Appl. Environ. Microbiol., 71, 790-796.
Organisms: Acinetobacter sp., Acinetobacter sp. ADP1
Protein: formerly Acinetobacter calcoaceticus ADP1 [Acinetobacter sp., Acinetobacter sp. ADP1]
Natural substrates and products: the bifunctional wax ester synthase/acyl coenzyme A (acyl-CoA):diacylglycerol acyltransferase from Acinetobacter sp. strain ADP1 mediates the biosyntheses of wax esters and triacylglycerols [Acinetobacter sp., Acinetobacter sp. ADP1]
Substrates and products: the bifunctional enzyme catalyzes the reactions of the diacylglycerol transferase, EC 2.3.1.20, and of the wax synthase, EC 2.3.1.75 [Acinetobacter sp., Acinetobacter sp. ADP1]
Cloning: expression as soluble N-terminally His-tagged enzyme in Escherichia coli strain BL21(DE3) [Acinetobacter sp.]
Purification: recombinant soluble N-terminally His-tagged enzyme 19.2fold from Escherichia coli strain BL21(DE3) by cation exchange and nickel affinity chromatography [Acinetobacter sp.]
Names used: cf. EC 2.3.1.75 [Acinetobacter sp.]; unspecific bifunctional wax ester synthase/acyl coenzyme A:diacylglycerol acyltransferase [Acinetobacter sp.]; WS/DGAT [Acinetobacter sp.]

Wakimoto, K.; Chiba, H.; Michibata, H.; Seishima, M.; Kawasaki, S.; Okubo, K.; Mitsui, H.; Torii, H.; Imai, Y. A novel diacylglycerol acyltransferase (DGAT2) is decreased in human psoriatic skin and increased in diabetic mice (2003), Biochem. Biophys. Res. Commun., 310, 296-302.
Organisms: Homo sapiens, Mus musculus
Protein: isoform DGAT1 [Homo sapiens]; isoform DGAT2 [Mus musculus]
Localisation: endoplasmic reticulum [Mus musculus, Homo sapiens]
Source tissue: adipose tissue (increase of enzyme expression in diabetic animals) [Mus musculus]; liver [Homo sapiens]; skeletal muscle (increase of enzyme expression in diabetic animals) [Mus musculus]; skin [Homo sapiens]; small intestine (increase of enzyme expression in diabetic animals) [Mus musculus]
Subunits: x * 50000, SDS-PAGE [Mus musculus, Homo sapiens]
Molecular weight: 50000 Da (x * 50000, SDS-PAGE) [Mus musculus, Homo sapiens]
Application: medicine (enzyme expression is decreased in psoriatic skin) [Homo sapiens]; medicine (enzyme expression is increased in diabetic animals) [Mus musculus]

Daniel, J.; Deb, C.; Dubey, V.S.; Sirakova, T.D.; Abomoelak, B.; Morbidoni, H.R.; Kolattukudy, P.E. Induction of a novel class of diacylglycerol acyltransferases and triacylglycerol accumulation in Mycobacterium tuberculosis as it goes into a dormancy-like state in culture (2004), J. Bacteriol., 186, 5017-5030.
Organisms: Mycobacterium tuberculosis
Protein: induction of several enzymic isoform genes upon entry of cells into nonreplicative drug-resistant state
Specific activity: values of enzyme activity for several isoforms
pH optimum: value of pH-optimum for several enzyme isoforms
Application: medicine (use of enzyme as target for antilacency drugs that prevent cells from surviving dormancy)

Stoveken, T.; Kalscheuer, R.; Malkus, U.; Reichelt, R.; Steinbuchel, A. The wax ester synthase/acyl coenzyme A:diacylglycerol acyltransferase from Acinetobacter sp. strain ADP1: characterization of a novel type of acyltransferase (2005), J. Bacteriol., 187, 1369-1376.
Organisms: Acinetobacter baylyi ADP1
Protein: atfA (Q8GGG1) (expression in Escherichia coli)
Substrates and products: acyl-CoA + 1-decanol -> ? + CoA (at 48% of the activity with hexanol); acyl-CoA + 2-cyclohexylethanol -> ? + CoA (at 45% of the activity with hexanol); acyl-CoA + 2-decanol -> ? + CoA (at 39% of the activity with hexanol); acyl-CoA + 4-decanol -> ? + CoA (at 15.6% of the activity with hexanol); acyl-CoA + cyclododecanol -> ? + CoA (at 80% of the activity with hexanol); acyl-CoA + cyclohexandiol -> ? + CoA (at 4.1% of the activity with hexanol); acyl-CoA + cyclohexanol -> ? + CoA (at 32% of the activity with hexanol); acyl-CoA + cyclohexanone oxime -> ? + CoA (at 5.2% of the activity with hexanol); acyl-CoA + hexadecanol -> ? + CoA; acyl-CoA + phenol -> ? + CoA (at 4.1% of the activity with hexanol); acyl-CoA + phenylethanol -> ? + CoA (at 99% of the activity with hexanol); enzyme also has acyl-CoA-monoacylglycerol acyltransferase activity, sn-1 and sn-3 positions are accepted with higher specificity than sn-2 position
Activators (+): ammonium sulfate (45 mM, 10% increase in activity)
Inhibitors (-): CaCl2 (5 mM, 30% inhibition); CoA (above 50 mM, about 70% inhibition above 300 mM); MgCl2 (5 mM, 17% inhibition); MnCl2 (5 mM, 30% inhibition)
Localisation: lipid particle
Subunits: dimer (2 * 38100, gel filtration)
Molecular weight: 38100 Da (2 * 38100, gel filtration); 94100 Da (gel filtration)
pH optimum: 8 (phosphate buffer)
Temperature range: 40-45 °C
Thermal stability: 4-40 °C
Stability: bovine serum albumin stabilizes, decrease in activity with buffers such as bis-Tris, HEPES, morpholinoethanesulfonic acid
Purification: recombinant enzyme

Kalscheuer, R.; Steinbuchel, A. A novel bifunctional wax ester synthase/acyl-CoA:diacylglycerol acyltransferase mediates wax ester and triacylglycerol biosynthesis in Acinetobacter calcoaceticus ADP1 (2003), J. Biol. Chem., 278, 8075-8082.
Organisms: Acinetobacter baylyi ADP1
Protein: atfA (Q8GGG1) (bifunctional wax ester synthase/acyl coenzyme A:diacylglycerol acyltransferase, EC 2.3.1.75 and EC2.3.1.20 resp)
Substrates and products: 1,2-dipalmitoyl-rac-glycerol + palmitoyl-CoA -> tripalmitoylglycerol + CoA
KM: 0.0211 mM for palmitoyl-CoA (pH 7.4, 35°C)
Specific activity: 0.0543 µmol/min/mg (pH 7.4, 35°C)
Subunits: x * 51800, deduced from gene sequence
Molecular weight: 51800 Da (x * 51800, deduced from gene sequence)
pI: 9.05 (calculated)

Yen, C.L.; Brown Iv, C.H.; Monetti, M.; Farese, R.V., Jr. A human skin multifunctional O-acyltransferase that catalyzes the synthesis of acylglycerols, waxes, and retinyl esters (2005), J. Lipid Res., 46, 2388-2397.
Organisms: Homo sapiens
Natural substrates and products: 1,2-dioleoylglycerol + palmitoyl-CoA -> 1,2-dioleoyl-3-palmitoylglycerol + CoA; the multifunctional enzyme plays an important role in lipid metabolism in human skin
Substrates and products: DGAT1 is catalyzing the reactions of the monoacylglycerol transferase, EC 2.3.1.22, of the diacylglycerol transferase, EC 2.3.1.20, of the wax synthase, EC 2.3.1.75, and of the acyl-CoA:retinol acyltransferase, EC 2.3.1.76, overview
Metals and ions: Mg2+
Localisation: membrane
Source tissue: adipose tissue; liver (very low expression level); lung; pancreas (very low expression level); skin (high expression level); testis
pH optimum: 7.4 (assay at)
Temperature optimum: 25 °C (assay at)
Cloning: chromosomal location, expression of the FLAG-tagged enzyme in Spodoptera frugiperda Sf9 cells and in COS-7 cells
Names used: acyl-CoA:diacylglycerol acyltransferase 2; MFAT; the enzyme belongs to the acyl-CoA:diacylglycerol acyltransferase 2/acyl-CoA:monoacylglycerol acyltransferase, MGAT, gene family; multifunctional O-acyltransferase

He, X.; Turner, C.; Chen, G.Q.; Lin, J.T.; McKeon, T.A. Cloning and characterization of a cDNA encoding diacylglycerol acyltransferase from castor bean (2004), Lipids, 39, 311-318.
Organisms: Ricinus communis
Protein: DGAT (Q67C39) (expression in Saccharomyces cerevisiae)
Substrates and products: oleoyl-CoA + 1,2-dioleoylglycerol -> CoA + 1,2,3-trioleoylglycerol; oleoyl-CoA + 1,2-dipalmitoylglycerol -> CoA + 3-oleoyl-1,2-dipalmitoylglycerol; oleoyl-CoA + 1,2-diricinoloylglycerol -> CoA + 3-oleoyl-1,2-diricinoloylglycerol (best substrate)
Source tissue: seed
Subunits: x * 59900, deduced from gene sequence, x * 60000, SDS-PAGE
Molecular weight: 59900 Da (x * 59900, deduced from gene sequence, x * 60000, SDS-PAGE); 60000 Da (x * 59900, deduced from gene sequence, x * 60000, SDS-PAGE)

Casaschi, A.; Maiyoh, G.K.; Adeli, K.; Theriault, A.G. Increased diacylglycerol acyltransferase activity is associated with triglyceride accumulation in tissues of diet-induced insulin-resistant hyperlipidemic hamsters (2005), Metabolism, 54, 403-409.
Organisms: Mesocricetus auratus
Localisation: microsome
Source tissue: adipose tissue (isoform DGAT1); intestine (isoform DGAT2); liver (isoform DGAT1); muscle (isoform DGAT2)
Application: medicine (increase in triglyceride accumulation in diet-induced hyperlipidemic, insulin-resistant animals corresponds with increase in microsomal enzyme activity. Isoform DGAT1 activity changes most in liver and adipose tissue, DGAT2 responses mainly in muscle and intestine)

Stahl, U.; Carlsson, A.S.; Lenman, M.; Dahlqvist, A.; Huang, B.; Banas, W.; Banas, A.; Stymne, S. Cloning and functional characterization of a phospholipid:diacylglycerol acyltransferase from Arabidopsis (2004), Plant Physiol., 135, 1324-1335.
Organisms: Arabidopsis thaliana
Protein: PDAT1 (Q9FNA9) (overexpression of enzyme)
Substrates and products: rate of activity is highly dependent on acyl composition with highest activities for acyl groups containing several double bonds, epoxy, or hydroxy groups. Enzyme uses both sn-positions of phosphatidylcholine with 3fold preference for sn-2 position
Localisation: microsome
Source tissue: leaf (very low level); seed (developing seed)
Names used: PDAT

Chung, M.Y.; Rho, M.C.; Ko, J.S.; Ryu, S.Y.; Jeune, K.H.; Kim, K.; Lee, H.S.; Kim, Y.K. In vitro inhibition of diacylglycerol acyltransferase by prenylflavonoids from Sophora flavescens (2004), Planta Med., 70, 258-260.
Organisms: Rattus norvegicus
Inhibitors (-): (2R,3R)-2-(2,4-Dihydroxy-phenyl)-3,7-dihydroxy-8-((R)-5-hydroxy-2-isopropenyl-5-methyl-hexyl)-5-methoxy-chroman-4-one (i.e. kushenol H, prenylflavonoid from Sophora flavescens, 50% inhibition at 0.142 mM); (2R,3S)-2-(2,4-Dihydroxy-phenyl)-3,7-dihydroxy-8-((R)-5-hydroxy-2-isopropenyl-5-methyl-hexyl)-5-methoxy-chroman-4-one (i.e. kushenol K, prenylflavonoid from Sophora flavescens, 50% inhibition at 0.250 mM); 1-[2,4-dihydroxy-3-(2-isopropenyl-5-methyl-hex-4-enyl)-6-methoxy-phenyl]-3-(2,4-dihydroxy-phenyl)-propenone (i.e. kuraridin, prenylflavonoid from Sophora flavescens, 50% inhibition at 0.099 mM); 2-(2,4-dihydroxy-phenyl)-7-hydroxy-8-(2-isopropenyl-5-methyl-hex-4-enyl)-5-methoxy-chroman-4-one (i.e. kurarinone, prenylflavonoid from Sophora flavescens, 50% inhibition at 0.0109 mM); 2-(2,4-dihydroxy-phenyl)-7-hydroxy-8-[2-(3-hydroxy-3-methyl-butyl)-3-methyl-but-3-enyl]-5-methoxy-chroman-4-one (i.e. kurarinol, prenylflavonoid from Sophora flavescens, 50% inhibition at 0.0086 mM); not inhibitory: hesperetin, naringenin, quercetin, kaempferol up to 0.8 mM
Localisation: microsome
Source tissue: liver

Dat, N.T.; Cai, X.F.; Rho, M.C.; Lee, H.S.; Bae, K.; Kim, Y.H. The inhibition of diacylglycerol acyltransferase by terpenoids from Youngia koidzumiana (2005), Arch. Pharm. Res., 28, 164-168.
Organisms: Rattus norvegicus
Protein: male sprague-dawley rats
Substrates and products: 1,2-dioleoyl-sn-glycerol + palmitoyl-CoA -> 1,2-dioleoyl-3-palmitoyl-sn-glycerol + CoA
Metals and ions: Mg2+
Inhibitors (-): (2alpha,3beta)-2,3-dihydroxyurs-12-en-28-oic acid (IC50: 0.0443 mM); brachynereolide (IC50: 0.25 mM, above); crepidiaside C (IC50: 0.25 mM, above); cryptotanshinone (IC50: 0.0273 mM); germanicol acetate (IC50: 0.25 mM, above); ixerin Y (IC50: 0.25 mM, above); methyl ursolate (IC50: 0.0264 mM); an ethylacetic extract of Youngia koidzumiana, a plant endemic to the Mount Chiri region of Korea, significantly inhibits the liver microsome enzyme; oleanolic acid (IC50: 0.0317 mM); sesquiterpenoids (weak inhibition)
IC50: 0.0264 mM for methyl ursolate (IC50: 0.0264 mM); 0.0273 mM for cryptotanshinone (IC50: 0.0273 mM); 0.0317 mM for oleanolic acid (IC50: 0.0317 mM); 0.0443 mM for (2alpha,3beta)-2,3-dihydroxyurs-12-en-28-oic acid (IC50: 0.0443 mM); 0.25 mM for brachynereolide (IC50: 0.25 mM, above); 0.25 mM for ixerin Y (IC50: 0.25 mM, above); 0.25 mM for crepidiaside C (IC50: 0.25 mM, above); 0.25 mM for germanicol acetate (IC50: 0.25 mM, above)
Localisation: microsome
Source tissue: liver
pH optimum: 8 (assay at)
Temperature optimum: 25 °C (assay at)
Purification: native enzyme partially by microsome preparation
Names used: DGAT; diacylglycerol acyltransferase

Orland, M.D.; Anwar, K.; Cromley, D.; Chu, C.; Chen, L.; Billheimer, J.T.; Hussain, M.M.; Cheng, D. Acyl coenzyme A dependent retinol esterification by acyl coenzyme A:diacylglycerol acyltransferase 1 (2005), Biochim. Biophys. Acta, 1737, 76-82.
Organisms: Homo sapiens
Natural substrates and products: acyl-CoA + 2-monoacylglycerol -> CoA + diacylglycerol
Substrates and products: the enzyme also performs the reaction of the retinol O-fatty-acyltransferase, EC 2.3.1.76
Localisation: membrane; microsome
Source tissue: Caco-2 cell
Names used: acyl coenzyme A:diacylglycerol acyltransferase 1; MGAT; cf. EC 2.3.1.76

Waeltermann, M.; Stoeveken, T.; Steinbuechel, A. Key enzymes for biosynthesis of neutral lipid storage compounds in prokaryotes: Properties, function and occurrence of wax ester synthases/acyl-CoA:diacylglycerol acyltransferases (2007), Biochimie, 89, 230-242.
Organisms: Acinetobacter baylyi, Mycobacterium tuberculosis, Mycobacterium tuberculosis H37Rv, Mycolicibacterium smegmatis, Streptomyces avermitilis, Streptomyces coelicolor
Protein: atfA (Q8GGG1) [Acinetobacter baylyi]; tgs4 (P9WKC3), tgs3 (P9WKC5), tgs2 (P9WKC7), tgs1 (P9WKC9) [Mycobacterium tuberculosis, Mycobacterium tuberculosis H37Rv]; tgs (Q826D7) [Streptomyces avermitilis]; SCO0958 (Q9RIU8) [Streptomyces coelicolor]
Substrates and products: ATfA exhibits a clear preference for the acylation of the sn-2 position of sn-1,2-dipalmitoylglycerol rather than the sn-2 position of sn-1,3-dipalmitoylglycerol [Acinetobacter baylyi]; oleoyl-CoA + diolein -> CoA + triolein [Mycobacterium tuberculosis, Mycobacterium tuberculosis H37Rv]
KM: 0.026 mM for oleoyl-CoA [Mycobacterium tuberculosis]; 0.028 mM for diolein [Mycobacterium tuberculosis]; 0.667 mM for oleoyl-CoA [Mycobacterium tuberculosis]; 0.714 mM for diolein [Mycobacterium tuberculosis]
Specific activity: does not show any DGAT activity when expressed in recombinant Escherichia coli [Streptomyces coelicolor]; high DGAT activity when expressed in recombinant Escherichia coli [Mycobacterium tuberculosis]; shows DGAT activity when expressed in recombinant Escherichia coli [Mycolicibacterium smegmatis, Streptomyces avermitilis]; 0.3 µmol/min/mg [Acinetobacter baylyi]
Localisation: membrane (protein is mainly localised on the cytoplasmic site of the plasma membrane and on the surface of intracellular wax ester inclusions) [Acinetobacter baylyi]
Variants: construction of a SCO0958 deletion mutant shows that the protein is responsible for biosynthesis of a significant amount of triacylglycerol [Streptomyces coelicolor]; expression of atfA in a quadruple mutant of Saccharomyces cerevisiae, lacking own DGAT and steryl ester synthase activites by disrupted DGA1, LRO1, ARE1 and ARE2, restores triacylglycerol but not steryl ester biosynthesis and results in the formation and accumulation of fatty acid ethyl and isoamyl esters, indicating that also eukaryotic systems are suitable hosts for atfA expression [Acinetobacter baylyi]
Subunits: homodimer [Acinetobacter baylyi]
Molecular weight: 30800 Da (deduced from cDNA) [Mycobacterium tuberculosis]; 47100 Da (deduced from cDNA) [Streptomyces coelicolor]; 47400 Da (deduced from cDNA) [Streptomyces avermitilis, Acinetobacter baylyi]; 49300 Da (deduced from cDNA) [Mycobacterium tuberculosis]; 49600 Da (Wdh3563-2 deduced from cDNA) [Mycolicibacterium smegmatis]; 49900 Da (Wdh3563-4 deduced from cDNA) [Mycolicibacterium smegmatis]; 50200 Da (Wdh3563-1 deduced from cDNA) [Mycolicibacterium smegmatis]; 50700 Da (deduced from cDNA) [Mycobacterium tuberculosis]; 50900 Da (deduced from cDNA) [Mycobacterium tuberculosis]; 51600 Da (Wdh3563-7 deduced from cDNA) [Mycolicibacterium smegmatis]; 51900 Da (Wdh3563-3 deduced from cDNA) [Mycolicibacterium smegmatis]; 97000 Da (gel filtration) [Acinetobacter baylyi]
pH optimum: 8 [Acinetobacter baylyi]
pH range: 6.5-7.2 [Mycobacterium tuberculosis]
Temperature range: 40-45 °C [Acinetobacter baylyi]
Thermal stability: 65 °C (total loss of activity at temperatures above 65°C) [Acinetobacter baylyi]
Storage: -70°C, without significant loss of its activity [Acinetobacter baylyi]
Cloning: expressed in Escherichia coli [Mycolicibacterium smegmatis, Streptomyces avermitilis, Acinetobacter baylyi, Mycobacterium tuberculosis, Streptomyces coelicolor]
Purification: purified enzyme is obtained by cation exchange chromatography, hydrophobic interaction chromatography and subsequent ion exchange chromatography [Acinetobacter baylyi]
Names used: AtfA (enzyme possesses both wax ester synthase and diacylglycerol:acyl-coenzyme A acyltransferase (DGAT) activities) [Acinetobacter baylyi]; DGAT [Mycolicibacterium smegmatis, Streptomyces avermitilis, Acinetobacter baylyi, Mycobacterium tuberculosis, Streptomyces coelicolor]; diacylglycerol acyltransferase [Mycolicibacterium smegmatis, Streptomyces avermitilis, Acinetobacter baylyi, Mycobacterium tuberculosis, Streptomyces coelicolor]; Rv3088 (TGS4) [Mycobacterium tuberculosis]; Rv3130c (TGS1) [Mycobacterium tuberculosis]; Rv3234c (TGS3) [Mycobacterium tuberculosis]; Rv3734 (TGS2) [Mycobacterium tuberculosis]; SAV7256 (enzyme possesses both wax ester synthase and diacylglycerol:acyl-coenzyme A acyltransferase (DGAT) activities) [Streptomyces avermitilis]; SCO0958 [Streptomyces coelicolor]; TAG synthase [Mycobacterium tuberculosis]; Wdh3563-1 [Mycolicibacterium smegmatis]; Wdh3563-2 [Mycolicibacterium smegmatis]; Wdh3563-3 [Mycolicibacterium smegmatis]; Wdh3563-4 [Mycolicibacterium smegmatis]; Wdh3563-7 [Mycolicibacterium smegmatis]

Weselake, R.J.; Madhavji, M.; Szarka, S.J.; Patterson, N.A.; Wiehler, W.B.; Nykiforuk, C.L.; Burton, T.L.; Boora, P.S.; Mosimann, S.C.; Foroud, N.A.; Thibault, B.J.; Moloney, M.M.; Laroche, A.; Furukawa-Stoffer, T.L. Acyl-CoA-binding and self-associating properties of a recombinant 13.3 kDa N-terminal fragment of diacylglycerol acyltransferase-1 from oilseed rape (2006), BMC Biochem., 7, 24.
Organisms: Brassica napus
Natural substrates and products: sn-1,2-diacylglycerol + acyl-CoA -> triacylglycerol + CoA
Substrates and products: 1,2-diacyl-sn-glycerol + erucoyl-CoA -> 1,2-diacyl-3-erucoyl-sn-glycerol + CoA; 1,2-diacyl-sn-glycerol + oleoyl-CoA -> 1,2-diacyl-3-oleoyl-sn-glycerol + CoA; sn-1,2-diacylglycerol + erucoyl-CoA -> triacylglycerol + CoA (i.e. a 22:1cisDELTA13-CoA)
KM: acyl-CoA substrate binding kinetics of the recombinant N-terminal fragment, overview
Localisation: microsome
Subunits: x * 13278, recombinant poly-His-tagged N-terminal enzyme fragment comprising residues 1-116, sequence calculation; analysis of self-associating properties of BnDGAT1(1116)His6 in an gel filtration approach, the recombinant N-terminal fragment associates to form tetramers
Molecular weight: 13278 Da (x * 13278, recombinant poly-His-tagged N-terminal enzyme fragment comprising residues 1-116, sequence calculation)
Cloning: expression of the poly-His-tagged N-terminal fragment of the enzyme, i.e. BnDGAT1(1116)His6, in Escherichia coli strain BL21(DE3), BnDGAT1(1116)His6 fails to react with protein in microsomal vesicles following treatment with proteinase K, and thus might be localized to the cytosolic side of the ER
Purification: recombinant poly-His-tagged N-terminal fragment of the enzyme, i.e. BnDGAT1(1116)His6, from Escherichia coli strain BL21(DE3)
Names used: DGAT1; diacylglycerol acyltransferase-1

Oxley, A.; Torstensen, B.E.; Rustan, A.C.; Olsen, R.E. Enzyme activities of intestinal triacylglycerol and phosphatidylcholine biosynthesis in Atlantic salmon (Salmo salar L.) (2005), Comp. Biochem. Physiol. B, 141B, 77-87.
Organisms: Salmo salar
Natural substrates and products: palmitoyl-CoA + sn-2-monooleoylglycerol -> CoA + 1-palmitoyl-2-oleoylglycerol
Activators (+): bovine serum albumin (activates)
Inhibitors (-): Ca2+ (48% inhibition at 2.5 mM); Mg2+ (10% inhibition at 2.5 mM, 40% at 8.0 mM); Mn2+ (73% inhibition at 2.5 mM)
Localisation: microsome
Source tissue: enterocyte; intestine
pH optimum: 7.8 (assay at)
Temperature optimum: 15 °C (assay at)
Names used: MGAT; monoacylglycerol acyltransferase